Organism: Homo sapiens

Regulation collected from pathway and interaction resources:
- RUNX3 (Runt-related transcription factor 3) represses transcription of [this gene product] [SIGNOR, TRRUST, DoRothEA confidence D; PMID 17956589]
- Binding partners, no direction known: AP2B1 [HuRI, InnateDB; PMID 25416956]; GPRASP2 [HuRI, IntAct; PMID 21988832, 32296183]; HEBP1 [KEGG]; KLF2 [KEGG]; MAPRE2 [HuRI, IntAct; PMID 25416956, 32296183]; MAPRE3 [HuRI, IntAct; PMID 25416956, 32296183]; MRFAP1L1 [HuRI, IntAct; PMID 25416956, 32296183]; NFE2L2 [KEGG]; PPCDC [HuRI, IntAct; PMID 25416956, 32296183]; RPIA [HuRI, IntAct; PMID 25416956, 32296183]; SCYL3 [HuRI, IntAct; PMID 25416956, 31515488]; SSNA1 [HuRI, IntAct; PMID 25416956, 32296183]; TRIM21 [HuRI, IntAct; PMID 25416956, 32296183]; VPS52 [HuRI, IntAct; PMID 25416956, 32296183]

Intercellular roles and location: intracellular

Target: TXN2
Identifier: Q99757
Protein name: Thioredoxin, mitochondrial